Carbamoylphosphate synthase (Carbamoyl-phosphate synthase 1, mitochondrial, cps1, UniProt A0A0R4IPA8)

Organism: not recorded

Reactions catalysed:
2 Adenosine triphosphate + Ammonia + Carbon dioxide + Water => 2 Adenosine diphosphate + Phosphate + Carbamoyl phosphate